Rnf138 (MGI:MGI:1929211)
Organism: Mus musculus
Type: Gene Ontology causal activity model

Annotated activities:
- Rnf138 acts causally upstream of or within cellular response to leukemia inhibitory factor [PMID 20439489]